Organism: Bos taurus
Type: enzyme
EC: 2.4.3.8
General function: Involved in alpha-N-acetylneuraminate alpha-2,8-sialylt
Specific function: Involved in the production of gangliosides GD3 and GT3 from GM3; gangliosides are a subfamily of complex glycosphinglolipds that contain one or more residues of sialic acid.

Pathways
Lipid metabolism; Protein glycosylation.; Protein modification; Sphingolipid Metabolism (SMP0087244)

Associated metabolites
Cytidine monophosphate N-acetylneuraminic acid

Protein: Alpha-N-acetylneuraminide alpha-2,8-sialyltransferase (gene ST8SIA1, UniProt Q6ZXD2, BMDBP00791)